Automatic matches of the figure's words to Homo sapiens gene names (unchecked): IL1A, IL1B, IL18, IL6, APP, SUCLA2, TNF, MAPT

Caption: The relationship between inflammation and AD is complex. Inflammation influences both the tau protein and the Aβ pathway, which are critical to the development of AD. In the Aβ pathway, inflammation stimulates the production of β‐secretase and γ‐secretase, enzymes that generate Aβ proteins. These proteins aggregate and accumulate in the extracellular space, leading to the formation of Aβ plaques that bind to neurons. Additionally, inflammation activates various kinases, such as MAPK and CDK5, which lead to the hyperphosphorylation of tau protein, resulting in the formation of intracellular NFTs. The accumulation of Aβ plaques and hyper‐phosphorylated tau in neurons causes structural abnormalities, neuronal cell death, and, ultimately, the progression of AD. Key cytokines that induce both Aβ and tau pathways include pro‐inflammatory cytokines, such as IL‐1β and IL‐18. AD, Alzheimer's disease; Aβ, amyloid‐β; AD, Alzheimer's disease; AICD, amyloid precursor protein intracellular domain; APP, amyloid precursor protein; CDK, cyclin dependent kinase; CTFβ, C‐terminal fragments β; IFN‐γ, interferon‐γ; IL, interleukin; MAPK, mitogen‐activated protein kinase; NFTs, neurofibrillary tangles; NLRP3, nucleotide‐binding domain, leucine rich–containing family, pyrin domain–containing protein 3; PHFs, paired helical filaments; sAPPβ, soluble amyloid precursor protein β; TNF‐α, tumor necrosis factor‐α
Paper: Exerkines mitigating Alzheimer's disease progression by regulating inflammation: Focusing on macrophage/microglial NLRP3 inflammasome pathway. Jaehwan Cheon, et al. Alzheimers Dement. 2025 Feb;21(2). PMC11848186, F1
Pathway figure: Relationship between inflammation and AD is complex
